Nummularine F
KEGG compound C10011

Properties
Formula: C23H32N4O4
Exact mass: 428.2424
Mol weight: 428.52

Cross-references
CAS: 58775-98-7
PubChem: 12197
ChEBI: 7658
KNApSAcK: C00002006
NIKKAJI: J2.771.531A
